Candidate Homo sapiens genes, from OCR of the figure and alias matching: BLNK, PROCR, CCL18, TACR1, STAT5A, IL20, SERPINF2

Caption: Ingenuity Pathway Analysis of altered expression of proinflammatory genes in normal human melanocytes transduced with Ad-Slug. Expression levels were determined using the PAHS-3803 Human Inflammatory Response and Autoimmunity Cytokine Array (SA Biosciences), and genes with expression altered more than two-fold in duplicate assays were included in the Ingenuity Pathway Analysis.
Paper: Ultraviolet Radiation and the Slug Transcription Factor Induce Proinflammatory and Immunomodulatory Mediator Expression in Melanocytes. Stephanie H. Shirley, et al. J Skin Cancer. 2012;2012:410925. PMC3382223, Figure 3
Pathway figure: Ingenuity Pathway Analysis of altered expression of proinflammatory genes in normal human melanocytes transduced with Ad-Slug
